Organism: Bos taurus
Type: enzyme
EC: 1.1.1.153
General function: Lipid transport and metabolism
Specific function: Catalyzes the final one or two reductions in tetra-hydrobiopterin biosynthesis to form 5,6,7,8-tetrahydrobiopterin.

Reactions:
Dyspropterin + NADP => NADPH + 1-hydroxy-2-Oxopropyl tetrahydropterin
Sepiapterin + NADPH <= 7,8-Dihydroneopterin + NADP
6-Lactoyltetrahydropterin + NADP => Tetrahydrobiopterin + NADPH
6-Lactoyltetrahydropterin + NAD <=> 1-hydroxy-2-Oxopropyl tetrahydropterin + NADH

Associated metabolites:
Tetrahydrobiopterin; Dihydrobiopterin; NADP; NADPH; Sepiapterin

Protein: Sepiapterin reductase (gene SPR, UniProt Q17QK8, BMDBP00379)